microRNA: hsa-miR-654-5p
Species: Mus musculus
Database: miRTarBase
Content: experimentally tested microRNA to target interactions; genes are those of the organism named

Weak evidence from HITS-CLIP聽, PMID 24038734 (1):
- Gli2 (GLI-Kruppel family member GLI2)
